Glycolysis in Ruthia magnifica subsp. Calyptogena magnifica

Class: Carbohydrate degradation

Sub-pathway: D-glyceraldehyde 3-phosphate from glycerone phosphate
Step 1 of 1: Triosephosphate isomerase, gene tpiA (Rmag_1076), UniProt A1AXX3, EC 5.3.1.1
  D-glyceraldehyde 3-phosphate = dihydroxyacetone phosphate [RHEA:18585]
  Location: Cytoplasm
  Evidence for the pathway: by sequence model

Sub-pathway: pyruvate from D-glyceraldehyde 3-phosphate
Step 2 of 5: Phosphoglycerate kinase, gene pgk (Rmag_0065), UniProt A1AVA8, EC 2.7.2.3
  (2R)-3-phosphoglycerate + ATP = (2R)-3-phospho-glyceroyl phosphate + ADP [RHEA:14801]
  Location: Cytoplasm
  Evidence for the pathway: by sequence model
Step 3 of 5: 2,3-bisphosphoglycerate-independent phosphoglycerate mutase, gene gpmI (Rmag_1070), UniProt A1AXW7, EC 5.4.2.12
  (2R)-2-phosphoglycerate = (2R)-3-phosphoglycerate [RHEA:15901]
  Cofactors: Mn(2+)
  Evidence for the pathway: by sequence model
Step 4 of 5: Enolase, gene eno (Rmag_0351), UniProt A1AW20, EC 4.2.1.11
  (2R)-2-phosphoglycerate = phosphoenolpyruvate + H2O [RHEA:10164]
  Cofactors: Mg(2+)
  Location: Cytoplasm. Secreted. Cell surface
  Function: Catalyzes the reversible conversion of 2-phosphoglycerate (2-PG) into phosphoenolpyruvate (PEP). It is essential for the degradation of carbohydrates via glycolysis.
  Evidence for the pathway: by sequence model
